KL (Homo sapiens): relations recorded in Comparative Toxicogenomics Database
This database curates links between chemicals and genes. Its gene-to-gene pairs are inferred by rule, often only because both genes are linked to the same chemical, so the cited papers may not show a direct effect.

KL catalyses a step that precedes the step catalysed by FGF23 [PMID 11409890, 17710231, 27432882]; PTH [PMID 17710231, 27432882]; SLC20A1 [PMID 15641067, 17494632, 17710231]; SLC20A2 [PMID 17494632, 17710231]; XPR1 [PMID 17710231, 25938945].
KL changes the state of ALB [PMID 17710231, 25590278]; CXCL8 [PMID 17710231, 23281135]; CYP24A1 [PMID 17710231, 21917910]; GC [PMID 8370586, 10052453, 17710231, 25590278]; NCOA1 [PMID 17710231, 21917910]; NCOR2 [PMID 17710231, 21917910]; RXRA [PMID 17710231, 21917910]; VDR [PMID 17710231, 21917910].
KL controls expression of ACTA2 [PMID 35123992]; CDKN1A [PMID 26100223]; ICAM1 [PMID 33458837]; TGFB1 [PMID 35123992]; TP53 [PMID 35123992]; VCAM1 [PMID 33458837].
KL controls production of Vitamin D metabolite [PMID 17710231]; phosphate [PMID 17710231].
KL has its expression controlled by ATF3 [PMID 24911970].
KL is affected by (-)-epigallocatechin 3-gallate [PMID 20706672]; (Z)-ligustilide [PMID 23973442]; 17beta-hydroxy-5alpha-androstan-3-one [PMID 29581250]; 3,3',4,4',5-pentachlorobiphenyl [PMID 31820026]; Arsenic Trioxide [PMID 27829220]; N-acetyl-L-cysteine [PMID 21389697, 23183129]; Osajin [PMID 20706672]; Pomiferin [PMID 20706672]; Resveratrol [PMID 20706672, 24911970]; Rosavin [PMID 20706672]; S-(1,2-dichlorovinyl)-L-cysteine [PMID 35811015]; Selenium [PMID 19244175]; Vitamin E [PMID 19244175]; Zinc deficiency [PMID 18356318]; benzo[a]pyrene [PMID 19152381, 27195522, 27901495]; cadmium atom [PMID 23665422]; calciol [PMID 31820026]; cocaine [PMID 15009677]; cyclosporin A [PMID 27989131]; dioxygen [PMID 35123992]; genistein [PMID 20706672]; guggulsterone [PMID 35123992]; indoxyl sulfate [PMID 21389697]; phenobarbital [PMID 19084549]; propanal [PMID 26079696].
KL is affected by puerarin [PMID 20706672]; pyrrolidine dithiocarbamate [PMID 21389697]; sodium chlorate [PMID 27432882]; valproic acid [PMID 29154799].